Phosphatidylethanolamine biosynthesis in Shewanella putrefaciens (strain CN-32 / ATCC BAA-453)

Class: Phospholipid metabolism

Sub-pathway: phosphatidylethanolamine from CDP-diacylglycerol
Step 2 of 2: Phosphatidylserine decarboxylase proenzyme, gene psd (Sputcn32_3289), UniProt A4YAL8, EC 4.1.1.65
  a 1,2-diacyl-sn-glycero-3-phospho-L-serine + H(+) = a 1,2-diacyl-sn-glycero-3-phosphoethanolamine + CO2 [RHEA:20828]
  Cofactors: pyruvate
  Location: Cell membrane; Peripheral membrane protein
  Function: Catalyzes the formation of phosphatidylethanolamine (PtdEtn) from phosphatidylserine (PtdSer).
  Evidence for the pathway: by sequence model
